Pirbuterol
KEGG drug group DG01048

[Class]
- Cardiovascular agent
- DG01456  Adrenergic receptor agonist
- DG01455  beta-Adrenergic receptor agonist
- DG01452  beta2-Adrenergic receptor agonist

[Members]
- D08387  Pirbuterol (INN)
- D00686  Pirbuterol acetate (USAN)
- D01349  Pirbuterol hydrochloride (JAN/USAN)

[Comment]
- ATC code: R03AC08 R03CC07
